Organism: Mus musculus

Ligands in cell-cell communication lists:
1. Clcf1 (Cardiotrophin-like cytokine factor 1): listed by Baccin 2020, Cain 2020, CellTalkDB, LIANA mouse consensus, NicheNet v1, OmniPath ligrecextra, Skelly 2018, Yuzwa 2016; stimulation; Cytokine; secreted ligand; curators' verdict: incorrect; PMID 15917337, 10966616, 16782820, 36930708
2. Cntf (Ciliary neurotrophic factor): listed by LIANA mouse consensus, NicheNet v1; predicted

Receptor: Crlf1
Protein name: Cytokine receptor-like factor 1